Data on one enzyme class from the literature (BRENDA) (part 3 of 4)
Reaction: acetyl-CoA + a 2-arylethylamine = CoA + an N-acetyl-2-arylethylamine

Bloemeke, B.; Golka, K.; Griefahn, B.; Roemer, H.C. Arylalkylamine N-acetyltransferase (AANAT) genotype as a personal trait in melatonin synthesis (2008), J. Toxicol. Environ. Health, 71, 874-876.
Organisms: Homo sapiens
Natural substrates and products: acetyl-CoA + serotonin -> CoA + N-acetylserotonin (rate-limiting in melatonin synthesis)
Substrates and products: acetyl-CoA + serotonin -> CoA + N-acetylserotonin
Function: metabolism (the enzyme catalyzes the rate-limiting step in melatonin synthesis)
Variants: single-nucleotide polymorphisms in AANAT found in Japanese population cannot be found in Caucasian population, genotyping, overview
Cloning: genotyping in Caucasian population, screening for AANAT mutations

Gupta, B.B.; Yanthan, L.; Singh, K.M. In vitro effects of 5-hydroxytryptophan, indoleamines and leptin on arylalkylamine N-acetyltransferase (AA-NAT) activity in pineal organ of the fish, Clarias gariepinus (Burchell, 1822) during different phases of the breeding cycle (2010), Indian J. Exp. Biol., 48, 786-792.
Organisms: Clarias gariepinus
Natural substrates and products: acetyl-CoA + tryptamine -> CoA + N-acetyltryptamine
Cofactors: acetyl-CoA
Activators (+): 5-hydroxytryptophan (activates, best at 0.1 mM); leptin (increases enzyme activity only in fed fish not in fasted fish, independently of the seasons); Melatonin (activates, best at 0.1 mM); N-acetylserotonin (activates, best at 0.1 mM); serotonin (activates, best at 0.1 mM)
Specific activity: 0.000027 µmol/min/mg (enzyme activity on pineal in pineal gland from quiescent phase, pH 6.5, 25°C); 0.000036 µmol/min/mg (enzyme activity on pineal in pineal gland from progressive phase, pH 6.5, 25°C); 0.000039 µmol/min/mg (enzyme activity on pineal in pineal gland from breeding phase, pH 6.5, 25°C); 0.000043 µmol/min/mg (enzyme activity on pineal in pineal gland from regressive phase, pH 6.5, 25°C)
Function: metabolism (arylalkylamine N-acetyltransferase is the rate-limiting enzyme of the melatonin biosynthesis pathway)
Source tissue: pineal gland (from fish in different phases of the annual breeding cycle, and pineal organ culture)
pH optimum: 6.5 (assay at)
Temperature optimum: 25 °C (assay at)

Mehere, P.; Han, Q.; Christensen, B.M.; Li, J. Identification and characterization of two arylalkylamine N-acetyltransferases in the yellow fever mosquito, Aedes aegypti (2011), Insect Biochem. Mol. Biol., 41, 707-714.
Organisms: Aedes aegypti
Natural substrates and products: acetyl-CoA + dopamine -> CoA + N-acetyldopamine
Substrates and products: acetyl-CoA + methoxytryptamine -> CoA + N-acetylmethoxytryptamine; acetyl-CoA + norepinephrine -> CoA + N-acetylnorepinephrine; acetyl-CoA + octopamine -> CoA + N-acetyloctopamine; acetyl-CoA + serotonin -> CoA + N-acetylserotonin (i.e. 5-hydroxytryptamine); acetyl-CoA + tryptamine -> CoA + N-acetyltryptamine; acetyl-CoA + tyramine -> CoA + N-acetyltyramine; substrate specificity, aaNAT1 and aaNAT2 show a broad substrate specificity and their affinity and catalytic efficiency to each of the seven arylalkylamines tested. The affinity between aaNAT1 and aaNAT2 to most of the arylalkylamines is similar except that aaNAT2 has less affinity than aaNAT1 to norepinephrine. Also aaNAT1 is more efficient in catalyzing all the tested substrates than that of aaNAT2
Cofactors: acetyl-CoA
KM: Michaelis-Menten kinetic analysis; 0.13 mM for octopamine (pH 7.3, 22°C, recombinant aaNAT2); 0.14 mM for octopamine (pH 7.3, 22°C, recombinant aaNAT1); 0.16 mM for tryptamine (pH 7.3, 22°C, recombinant aaNAT1); 0.16 mM for norepinephrine (pH 7.3, 22°C, recombinant aaNAT1); 0.17 mM for tyramine (pH 7.3, 22°C, recombinant aaNAT1); 0.17 mM for tryptamine (pH 7.3, 22°C, recombinant aaNAT2); 0.17 mM for norepinephrine (pH 7.3, 22°C, recombinant aaNAT2); 0.18 mM for methoxytryptamine (pH 7.3, 22°C, recombinant aaNAT1); 0.19 mM for dopamine (pH 7.3, 22°C, recombinant aaNAT1); 0.23 mM for serotonin (pH 7.3, 22°C, recombinant aaNAT1); 0.23 mM for tyramine (pH 7.3, 22°C, recombinant aaNAT2); 0.23 mM for methoxytryptamine (pH 7.3, 22°C, recombinant aaNAT2); 0.27 mM for dopamine (pH 7.3, 22°C, recombinant aaNAT2); 0.42 mM for serotonin (pH 7.3, 22°C, recombinant aaNAT2)
kcat: 2.56 s-1 for octopamine (pH 7.3, 22°C, recombinant aaNAT2); 3.05 s-1 for tryptamine (pH 7.3, 22°C, recombinant aaNAT2); 3.16 s-1 for tyramine (pH 7.3, 22°C, recombinant aaNAT2); 3.17 s-1 for norepinephrine (pH 7.3, 22°C, recombinant aaNAT2); 3.47 s-1 for serotonin (pH 7.3, 22°C, recombinant aaNAT2); 3.65 s-1 for dopamine (pH 7.3, 22°C, recombinant aaNAT2); 3.74 s-1 for methoxytryptamine (pH 7.3, 22°C, recombinant aaNAT2); 6.775 s-1 for tyramine (pH 7.3, 22°C, recombinant aaNAT1); 7.26 s-1 for octopamine (pH 7.3, 22°C, recombinant aaNAT1); 7.3 s-1 for dopamine (pH 7.3, 22°C, recombinant aaNAT1); 7.345 s-1 for tryptamine (pH 7.3, 22°C, recombinant aaNAT1); 7.545 s-1 for serotonin (pH 7.3, 22°C, recombinant aaNAT1); 7.69 s-1 for methoxytryptamine (pH 7.3, 22°C, recombinant aaNAT1); 7.76 s-1 for norepinephrine (pH 7.3, 22°C, recombinant aaNAT1)
Subunits: x * 20000-35000, aaNAT1-4, aaNAT5b, aaNAT7, aaNAT9, and aaNAT11, SDS-PAGE
pH optimum: 7.3 (assay at)
Temperature optimum: 22 °C (assay at room temperature)
Cloning: aaNAT1-4, aaNAT5b, aaNAT7, aaNAT9, and aaNAT11, homology sequence analysis, DNA and amino acid sequence determination and analysis, sequence comparisons and phylogenetic analysis, expression profiling of aaNAT1 aaNAT2 based on real time quantitative reverse transcriptase PCR, individual recombinant expression
Purification: recombinant aaNAT1-4, aaNAT5b, aaNAT7, aaNAT9, and aaNAT11 by chinin affinity and ion exchange chromatography, and gel filtration

Dai, F.Y.; Qiao, L.; Tong, X.L.; Cao, C.; Chen, P.; Chen, J.; Lu, C.; Xiang, Z.H. Mutations of an arylalkylamine-N-acetyltransferase, Bm-iAANAT, are responsible for silkworm melanism mutant (2010), J. Biol. Chem., 285, 19553-19560.
Organisms: Bombyx mori
Function: malfunction (the abnormal Bm-iAANAT is responsible for the mln mutant, phenotype, overview. The content of dopamine in the mln mutant is about 2times higher than in the wild-type. A greater accumulation of dopamine results from the functional deficiency of Bm-iAANAT in the mutant and that the excessive dopamine is converted into dopamine melanin, causing the darker color pattern of the sclerified regions in the mln mutant compared with the wild-type); physiological function (arylalkylamine-N-acetyltransferases play a role in color pattern mutation in Lepidoptera, the BmiAANAT gene plays an essential role in the pigment metabolism in silkworm)
Source tissue: anal plate; epidermis; head; integument; tissue expression pattern of wild-type and mutant enzymes, overview. No expression in ovary, testis, midgut, fatbody, hemozyte, trachea, and Malpighian gland; silk gland; thoracic leg
Variants: construction of the mutant strain and natural polymorphism, overview. The mutant Bm-iAANAT is expressed at higher levels in sclerified tissues, such as head, thoracic legs, and anal plate, than in less sclerified tissue, i.e. epidermis
Cloning: DNA and amino acid sequence determination and analysis, quantitative expression analysis

Kang, K.; Lee, K.; Park, S.; Kim, Y.S.; Back, K. Enhanced production of melatonin by ectopic overexpression of human serotonin N-acetyltransferase plays a role in cold resistance in transgenic rice seedlings (2010), J. Pineal Res., 49, 176-182.
Organisms: Homo sapiens
Natural substrates and products: acetyl-CoA + serotonin -> CoA + N-acetylserotonin
Substrates and products: acetyl-CoA + tryptamine -> CoA + N-acetyltryptamine
Cofactors: acetyl-CoA
Function: metabolism (serotonin N-acetyltransferase is a rate-limiting enzyme in melatonin biosynthesis in vertebrates); physiological function (serotonin N-acetyltransferase is responsible for the production of N-acetylserotonin, an intermediate of melatonin biosynthesis. Melatonin, i.e. N-acetyl-5-methoxytryptamine, has multiple functions in vertebrates, including the regulation of circadian rhythms and photoperiodism. Plant melatonin is involved in cold stress)
Source tissue: leaf
Variants: enhanced production of melatonin by ectopic overexpression of human serotonin N-acetyltransferase plays a role in cold resistance in transgenic rice seedlings. Leaves of transgenic lines S9 and S10 contain approximately 2.5fold and 1.9fold more chlorophyll, respectively, than those of the wild type
pH optimum: 6.8 (assay at)
Temperature optimum: 30 °C (assay at)
Cloning: functional ectopic overexpression of human serotonin N-acetyltransferase under the constitutive ubiquitin promoter in transgenic Oryza sativa cv. Dongjin seedlings using Agrobacterium-mediated gene transformation leading to elevated synthesis of N-acetylserotonin and melatonin in the transgenic rice plants, phenotype, overview

Migliori, M.L.; Romanowski, A.; Simonetta, S.H.; Valdez, D.; Guido, M.; Golombek, D.A. Daily variation in melatonin synthesis and arylalkylamine N-acetyltransferase activity in the nematode Caenorhabditis elegans (2012), J. Pineal Res., 53, 38-46.
Organisms: Caenorhabditis elegans, Caenorhabditis elegans TJ1060
Natural substrates and products: acetyl-CoA + serotonin -> CoA + N-acetylserotonin [Caenorhabditis elegans, Caenorhabditis elegans TJ1060]
Cofactors: acetyl-CoA [Caenorhabditis elegans]
Inhibitors (-): both white and blue light pulses significantly inhibit AA-NAT activity at zeitgeber time ZT18, detailed overview [Caenorhabditis elegans]
Function: under light-dark conditions, a rhythmic pattern of melatonin levels occurs with higher levels toward the middle of the night, peaking at zeitgeber time ZT18, and with a minimum value around ZT0-6. AA-NAT activity shows a diurnal and circadian fluctuation with higher levels of activity during the early night, both under light-dark conditions and constant darkness conditions. A peak is found around ZT12 and circadian time CT12. Light acts on AA-NAT through a well-known phototransduction mechanism that originates in the retina, is mediated by the retinohypothalamic tract, and processed in the hypothalamic suprachiasmatic nuclei, SCN, the site of the master circadian clock. From the SCN, the photic message is transduced through the sympathetic nervous system to the pineal, where noradrenergic receptors, among others, control the activity of AA-NAT [Caenorhabditis elegans]; physiological function (melatonin influences circadian rhythms and seasonal behavioral changes in vertebrates, it is synthesized from serotonin by N-acetylation by arylalkylamine N-acetyltransferase and O-methylation by N-acetylserotonin methyltransferase, EC 2.1.1.4) [Caenorhabditis elegans]
pH optimum: 6.8 (assay at) [Caenorhabditis elegans]
Temperature optimum: 37 °C (assay at) [Caenorhabditis elegans]
Cloning: DNA and amino acid sequence determination and analysis, phylogenetic tree [Caenorhabditis elegans]

Cazamea-Catalan, D.; Magnanou, E.; Helland, R.; Vanegas, G.; Besseau, L.; Boeuf, G.; Paulin, C.H.; Joergensen, E.H.; Falcon, J. Functional diversity of Teleost arylalkylamine N-acetyltransferase-2: is the timezyme evolution driven by habitat temperature? (2012), Mol. Ecol., 21, 5027-5041.
Organisms: Arctogadus glacialis, Danio rerio, Esox lucius, Oncorhynchus mykiss, Oxydoras sifontesi, Salvelinus alpinus, Thunnus thynnus
Reaction and mechanism: acetyl-CoA + a 2-arylethylamine = CoA + an N-acetyl-2-arylethylamine (catalytic reaction mechanism, overview) [Oncorhynchus mykiss, Esox lucius, Danio rerio, Thunnus thynnus, Salvelinus alpinus, Arctogadus glacialis, Oxydoras sifontesi]
Natural substrates and products: acetyl-CoA + a 2-arylethylamine -> CoA + an N-acetyl-2-arylethylamine [Oncorhynchus mykiss, Esox lucius, Danio rerio, Salvelinus alpinus, Oxydoras sifontesi]
Substrates and products: acetyl-CoA + dopamine -> CoA + N-acetyldopamine [Oncorhynchus mykiss, Esox lucius, Danio rerio, Salvelinus alpinus, Oxydoras sifontesi]; acetyl-CoA + phenylethylamine -> CoA + N-acetylphenylethylamine [Oncorhynchus mykiss, Esox lucius, Danio rerio, Salvelinus alpinus, Oxydoras sifontesi]; acetyl-CoA + serotonin -> CoA + N-acetylserotonin [Oncorhynchus mykiss, Esox lucius, Danio rerio, Salvelinus alpinus, Oxydoras sifontesi]; acetyl-CoA + tryptamine -> CoA + N-acetyltryptamine [Oncorhynchus mykiss, Esox lucius, Danio rerio, Salvelinus alpinus, Oxydoras sifontesi]
Cofactors: acetyl-CoA [Oncorhynchus mykiss, Esox lucius, Danio rerio, Thunnus thynnus, Salvelinus alpinus, Arctogadus glacialis, Oxydoras sifontesi]
Inhibitors (-): strong substrate inhibition at 45°C [Danio rerio, Esox lucius, Oncorhynchus mykiss, Oxydoras sifontesi]
KM: AANAT2 kinetic constants as a function of temperature, overview [Danio rerio, Salvelinus alpinus, Oxydoras sifontesi]; AANAT2 kinetics in relation to temperature, overview [Oncorhynchus mykiss, Esox lucius]
Function: evolution (AANAT2 evolution is mainly driven by phylogenetic relationships although catalytic properties (enzyme turnover and substrate affinity) are also under the influence of the respective species normal habitat temperature) [Oncorhynchus mykiss, Esox lucius, Danio rerio, Thunnus thynnus, Salvelinus alpinus, Arctogadus glacialis, Oxydoras sifontesi]; physiological function (arylalkylamine N-acetyltransferase-2 is the enzyme responsible for the rhythmic production of the time-keeping hormone melatonin. It plays a crucial role in the synchronization of biological functions with changes in the environment. Annual and daily fluctuations in light are known to be key environmental factors involved in such synchronization. AANAT2 activity is also markedly influenced by temperature) [Oncorhynchus mykiss, Esox lucius, Danio rerio, Thunnus thynnus, Salvelinus alpinus, Arctogadus glacialis, Oxydoras sifontesi]
Source tissue: pineal gland [Oncorhynchus mykiss, Esox lucius, Danio rerio, Thunnus thynnus, Salvelinus alpinus, Arctogadus glacialis, Oxydoras sifontesi]
Variants: AANAT2 diversification is limited by stabilizing selection conferring to the enzyme well conserved secondary and tertiary structures. Only a few changes in amino acids appeared sufficient to induce different enzyme activity patterns [Oncorhynchus mykiss, Esox lucius, Danio rerio, Thunnus thynnus, Salvelinus alpinus, Arctogadus glacialis, Oxydoras sifontesi]
Subunits: AANAT2 primary to tertiary structures in relation to temperature, three-dimensional modeling, overview [Oncorhynchus mykiss, Esox lucius, Danio rerio, Thunnus thynnus, Salvelinus alpinus, Arctogadus glacialis, Oxydoras sifontesi]
Temperature optimum: 20 °C (assay at) [Oncorhynchus mykiss, Esox lucius, Danio rerio, Salvelinus alpinus, Oxydoras sifontesi]
Temperature range: AANAT2 primary to tertiary structures and kinetic constants as a function of temperature, overview [Oncorhynchus mykiss, Esox lucius]; AANAT2 primary to tertiary structures and kinetics in relation to temperature, overview [Danio rerio, Salvelinus alpinus, Oxydoras sifontesi]
Thermal stability: 45 °C (5 min, loss of 60% activity) [Esox lucius, Danio rerio]; 45 °C (10 min, loss of 25% activity, 50% after 40 min) [Oxydoras sifontesi]; 45 °C (10 min, loss of 60% activity) [Salvelinus alpinus]; 45-65 °C (5 min, complete inactivation) [Oncorhynchus mykiss]; 65 °C (5 min, complete loss of activity) [Esox lucius, Danio rerio, Salvelinus alpinus]; 65 °C (10 min, loss of 65% activity, 60% after 40 min) [Oxydoras sifontesi]
Cloning: AANAT2, DNA and amino acid sequence determination and analysis, phylogenetic analysis, recombinant expression of the GST-tagged enzyme from pGEX4T1 expression vector [Oncorhynchus mykiss, Esox lucius, Danio rerio, Thunnus thynnus, Salvelinus alpinus, Arctogadus glacialis, Oxydoras sifontesi]

Han, Q.; Robinson, H.; Ding, H.; Christensen, B.M.; Li, J. Evolution of insect arylalkylamine N-acetyltransferases: structural evidence from the yellow fever mosquito, Aedes aegypti (2012), Proc. Natl. Acad. Sci. USA, 109, 11669-11674.
Organisms: Aedes aegypti
Natural substrates and products: acetyl-CoA + a 2-arylethylamine -> CoA + an N-acetyl-2-arylethylamine; acetyl-CoA + histamine -> CoA + N-acetylhistamine; aaNAT2, a protein from the typical insect aaNAT cluster, uses histamine as a substrate as well as arylalkylamines
Cofactors: acetyl-CoA
Function: evolution (evolution of insect arylalkylamine N-acetyltransferases, structural evidence from the yellow fever mosquito, Aedes aegypti, overview); three clusters of aaNAT-like sequences in insects: typical insect aaNAT, polyamine NAT-like aaNAT, and mosquito unique putative aaNAT, paaNAT. aaNAT2, a protein from the typical insect aaNAT cluster, uses histamine as a substrate as well as arylalkylamines; physiological function (aaNATs are involved in sclerotization and neurotransmitter inactivation in insects)
Crystal structure: hanging-drop vapor diffusion method, mixing of 0.001 ml of both protein and reservoir solution, equilibration against 0.15 ml of reservoir solution containing 0.17 M ammonium acetate, 25.5% PEG 4000, and 17% glycerol, and 0.1 M sodium citrate, pH 5.6, X-ray diffraction structure determination and analysis, molecular replacement, modeling
Cloning: phylogenetic tree and analysis

Long, Y.; Li, J.; Zhao, T.; Li, G.; Zhu, Y. A new arylalkylamine N-acetyltransferase in silkworm (Bombyx mori) affects integument pigmentation (2015), Appl. Biochem. Biotechnol., 175, 3447-3457.
Organisms: Bombyx mori
Function: physiological function (suppression of gene expression leads to melanin deposition in the head and integument. An increase in dopamine levels affects melanism patterns on the heads of transgenic worms. A reduction in the enzyme activity of AANAT leads to changes in dopamine levels)
Source tissue: fat body (strongly expressed in the head, fat body, midgut, and integument tubules of 5th instar larvae); head (strongly expressed in the head, fat body, midgut, and integument tubules of 5th instar larvae); integument (strongly expressed in the head, fat body, midgut, and integument tubules of 5th instar larvae); midgut (strongly expressed in the head, fat body, midgut, and integument tubules of 5th instar larvae)
Subunits: x * 25000, SDS-PAGE
Molecular weight: 25000 Da (x * 25000, SDS-PAGE)

Dempsey, D.R.; Jeffries, K.A.; Bond, J.D.; Carpenter, A.M.; Rodriguez-Ospina, S.; Breydo, L.; Caswell, K.K.; Merkler, D.J. Mechanistic and structural analysis of Drosophila melanogaster arylalkylamine N-acetyltransferases (2014), Biochemistry, 53, 7777-7793.
Organisms: Drosophila melanogaster
Substrates and products: acetyl-CoA + 3-(trifluoromethyl)phenethylamine -> CoA + N-acetyl-3-(trifluoromethyl)phenethylamine; acetyl-CoA + 3-methoxyphenethylamine -> CoA + N-acetyl-3-methoxyphenethylamine; acetyl-CoA + 5-benzyloxytryptamine -> CoA + N-acetyl-5-benzyloxytryptamine; acetyl-CoA + 5-methoxytryptamine -> CoA + N-acetyl-5-methoxytryptamine; acetyl-CoA + beta-methylphenethylamine -> CoA + N-acetyl-beta-methylphenethylamine; acetyl-CoA + dopamine -> CoA + N-acetyldopamine; acetyl-CoA + histamine -> CoA + N-acetylhistamine; acetyl-CoA + octopamine -> CoA + N-acetyloctopamine; acetyl-CoA + phenethylamine -> CoA + N-acetyl-phenethylamine; acetyl-CoA + serotonin -> CoA + N-acetylserotonin; acetyl-CoA + tryptamine -> CoA + N-acetyltryptamine; acetyl-CoA + tyramine -> CoA + N-acetyltyramine; butanoyl-CoA + histamine -> CoA + N-butanoylhistamine; hexanoyl-CoA + histamine -> CoA + N-hexanoylhistamine; ordered sequential mechanism, with acetyl-CoA binding first followed by histamine to generate an AANATL7-acetyl-CoA-histamine ternary complex prior to catalysis. An ionizable group with a pKa of 7.1 is assigned to Glu-26 as a general base and a second with a pKa of 9.5 is assigned to the protonation of the thiolate of the coenzyme A product
KM: 0.0023 mM for histamine (mutant H206A, pH 8.0, 22°C); 0.0034 mM for histamine (mutant S171A, pH 8.0, 22°C); 0.0049 mM for histamine (mutant R138A, pH 8.0, 22°C); 0.006 mM for butanoyl-CoA (wild-type, pH 8.0, 22°C); 0.0067 mM for histamine (mutant T167A, pH 8.0, 22°C); 0.009 mM for 5-benzyloxytryptamine (wild-type, pH 8.0, 22°C); 0.013 mM for acetyl-CoA (mutant E26A, pH 8.0, 22°C); 0.013 mM for histamine (mutant T167A/S171A, pH 8.0, 22°C); 0.016 mM for histamine (mutant E26A, pH 8.0, 22°C); 0.019 mM for acetyl-CoA (mutant S171A, pH 8.0, 22°C); 0.026 mM for tryptamine (wild-type, pH 8.0, 22°C); 0.029 mM for acetyl-CoA (wild-type, pH 8.0, 22°C); 0.029 mM for acetyl-CoA (mutant T167A/S171A, pH 8.0, 22°C); 0.04 mM for hexanoyl-CoA (wild-type, pH 8.0, 22°C); 0.042 mM for tyramine (wild-type, pH 8.0, 22°C); 0.042 mM for 5-methoxytryptamine (wild-type, pH 8.0, 22°C); 0.061 mM for 3-methoxyphenethylamine (wild-type, pH 8.0, 22°C); 0.12 mM for octopamine (wild-type, pH 8.0, 22°C); 0.14 mM for acetyl-CoA (mutant T167A, pH 8.0, 22°C); 0.16 mM for serotonin (wild-type, pH 8.0, 22°C); 0.17 mM for dopamine (wild-type, pH 8.0, 22°C); 0.18 mM for 3-(trifluoromethyl)phenethylamine (wild-type, pH 8.0, 22°C); 0.21 mM for acetyl-CoA (mutant H206A, pH 8.0, 22°C); 0.26 mM for beta-methylphenethylamine (wild-type, pH 8.0, 22°C); 0.32 mM for phenethylamine (wild-type, pH 8.0, 22°C); 0.52 mM for histamine (cosubstrate acetyl-CoA, wild-type, pH 8.0, 22°C); 0.55 mM for acetyl-CoA (mutant R138A, pH 8.0, 22°C); 2.9 mM for histamine (cosubstrate butanoyl-CoA, wild-type, pH 8.0, 22°C); 15 mM for histamine (cosubstrate hexanoyl-CoA, wild-type, pH 8.0, 22°C)
kcat: 0.093 s-1 for hexanoyl-CoA (wild-type, pH 8.0, 22°C); 0.1 s-1 for histamine (cosubstrate hexanoyl-CoA, wild-type, pH 8.0, 22°C); 0.66 s-1 for butanoyl-CoA (wild-type, pH 8.0, 22°C); 0.87 s-1 for histamine (cosubstrate butanoyl-CoA, wild-type, pH 8.0, 22°C); 1.01 s-1 for acetyl-CoA (mutant E26A, pH 8.0, 22°C); 1.39 s-1 for histamine (mutant E26A, pH 8.0, 22°C); 1.61 s-1 for acetyl-CoA (mutant T167A/S171A, pH 8.0, 22°C); 1.84 s-1 for acetyl-CoA (mutant T167A, pH 8.0, 22°C); 1.9 s-1 for histamine (mutant T167A, pH 8.0, 22°C); 2.2 s-1 for histamine (mutant T167A/S171A, pH 8.0, 22°C); 5.7 s-1 for 5-benzyloxytryptamine (wild-type, pH 8.0, 22°C); 7.7 s-1 for histamine (mutant H206A, pH 8.0, 22°C); 8.6 s-1 for acetyl-CoA (mutant S171A, pH 8.0, 22°C); 9.6 s-1 for acetyl-CoA (mutant H206A, pH 8.0, 22°C); 10.4 s-1 for histamine (mutant S171A, pH 8.0, 22°C); 13.1 s-1 for 5-methoxytryptamine (wild-type, pH 8.0, 22°C); 16 s-1 for tryptamine (wild-type, pH 8.0, 22°C); 16 s-1 for octopamine (wild-type, pH 8.0, 22°C); 17 s-1 for serotonin (wild-type, pH 8.0, 22°C); 21 s-1 for dopamine (wild-type, pH 8.0, 22°C); 26 s-1 for 3-methoxyphenethylamine (wild-type, pH 8.0, 22°C); 29 s-1 for beta-methylphenethylamine (wild-type, pH 8.0, 22°C); 30 s-1 for histamine (cosubstrate acetyl-CoA, wild-type, pH 8.0, 22°C); 32 s-1 for acetyl-CoA (wild-type, pH 8.0, 22°C); 40 s-1 for 3-(trifluoromethyl)phenethylamine (wild-type, pH 8.0, 22°C); 42 s-1 for phenethylamine (wild-type, pH 8.0, 22°C); 71 s-1 for histamine (mutant R138A, pH 8.0, 22°C); 88 s-1 for acetyl-CoA (mutant R138A, pH 8.0, 22°C); 238 s-1 for tyramine (wild-type, pH 8.0, 22°C)
kcat/KM: 0.007 mM-1 s-1 for histamine (cosubstrate hexanoyl-CoA, wild-type, pH 8.0, 22°C); 0.086 mM-1 s-1 for histamine (mutant E26A, pH 8.0, 22°C); 0.16 mM-1 s-1 for histamine (mutant T167A/S171A, pH 8.0, 22°C); 0.23 mM-1 s-1 for hexanoyl-CoA (wild-type, pH 8.0, 22°C); 0.28 mM-1 s-1 for histamine (mutant T167A, pH 8.0, 22°C); 0.38 mM-1 s-1 for histamine (cosubstrate butanoyl-CoA, wild-type, pH 8.0, 22°C); 3 mM-1 s-1 for histamine (mutant S171A, pH 8.0, 22°C); 3.3 mM-1 s-1 for histamine (mutant H206A, pH 8.0, 22°C); 13.6 mM-1 s-1 for acetyl-CoA (mutant T167A, pH 8.0, 22°C); 15 mM-1 s-1 for histamine (mutant R138A, pH 8.0, 22°C); 46 mM-1 s-1 for acetyl-CoA (mutant H206A, pH 8.0, 22°C); 56 mM-1 s-1 for acetyl-CoA (mutant T167A/S171A, pH 8.0, 22°C); 58 mM-1 s-1 for histamine (cosubstrate acetyl-CoA, wild-type, pH 8.0, 22°C); 77 mM-1 s-1 for acetyl-CoA (mutant E26A, pH 8.0, 22°C); 110 mM-1 s-1 for serotonin (wild-type, pH 8.0, 22°C); 110 mM-1 s-1 for butanoyl-CoA (wild-type, pH 8.0, 22°C); 110 mM-1 s-1 for beta-methylphenethylamine (wild-type, pH 8.0, 22°C); 120 mM-1 s-1 for dopamine (wild-type, pH 8.0, 22°C); 130 mM-1 s-1 for octopamine (wild-type, pH 8.0, 22°C); 130 mM-1 s-1 for phenethylamine (wild-type, pH 8.0, 22°C); 160 mM-1 s-1 for acetyl-CoA (mutant R138A, pH 8.0, 22°C); 220 mM-1 s-1 for 3-(trifluoromethyl)phenethylamine (wild-type, pH 8.0, 22°C); 310 mM-1 s-1 for 5-methoxytryptamine (wild-type, pH 8.0, 22°C); 430 mM-1 s-1 for 3-methoxyphenethylamine (wild-type, pH 8.0, 22°C); 460 mM-1 s-1 for acetyl-CoA (mutant S171A, pH 8.0, 22°C); 550 mM-1 s-1 for tyramine (wild-type, pH 8.0, 22°C); 600 mM-1 s-1 for tryptamine (wild-type, pH 8.0, 22°C); 630 mM-1 s-1 for 5-benzyloxytryptamine (wild-type, pH 8.0, 22°C); 1100 mM-1 s-1 for acetyl-CoA (wild-type, pH 8.0, 22°C)
Variants: E26A (22-32fold decrease in the kcat relative to that of the wild type, catalytic efficiency is less than 10% of wild-type. Residue E26 is the general base in catalysis); H206A (3-4-old decrease in the kcat and an increase in the Km for both acetyl-CoA (7fold) and histamine (4fold)); P27A (38-42fold decrease in the kcat); R138A (2.4-2.8fold increase in kcat); S171A (catalytic efficiency for acetyl-CoA and histamine are only 42 and 5.2% of that of the wild-type enzyme, respectively); T167A (16-17fold decrease in kcat, catalytic efficiency is about 1% of wild-type); T167A/S171A (catalytic efficiency for acetyl-CoA and histamine are only 5.1 and 0.28% of that of the wild-type enzyme, respectively)
Cloning: expression in Escherichia coli

Prashant, K.; Kumar, H.; Prasad, C.V. In-silico study of arylalkylamine-nacetyltransferase enzyme to regulate circadian rhythmicity (2013), Bioinformation, 9, 771-776.
Organisms: Homo sapiens
Crystal structure: molecular modeling, docking of N-acetylserotonin and screening for potential ligands. N-[2-(5-hydroxy-1H-indol-3-yl)ethy1]-3-(4-hydroxyphenyl)-2-propenamide show least binding energy, i.e. -9.38 Kcal/mol

Leng, P.Q.; Zhao, F.L.; Yin, B.C.; Ye, B.C. A novel, colorimetric method for biogenic amine detection based on arylalkylamine N-acetyltransferase (2015), Chem. Commun. (Camb. ), 51, 8712-8714.
Organisms: Aedes aegypti
Substrates and products: acetyl-CoA + histamine -> CoA + N-acetylhistamine; acetyl-CoA + phenylethylamine -> CoA + N-acetylphenylethylamine; acetyl-CoA + tyramine -> CoA + N-acetyltyramine
KM: 1.92 mM for histamine (pH 7.5, 22°C)
Cloning: expression in Escherichia coli
Application: analysis (colorimetric method for rapid detection of biogenic amines based on arylalkylamine N-acetyltransferase with distinct advantages including simple handling, high speed, low cost, good sensitivity and selectivity. The enzyme can specially recognize biogenic amines and catalyse their acetylation in the presence of AcCoA, and even in the presence of amino acids and aminoglycoside antibiotics having similar structures)

Tsugehara, T.; Imai, T.; Takeda, M. Characterization of arylalkylamine N-acetyltransferase from silkmoth (Antheraea pernyi) and pesticidal drug design based on the baculovirus-expressed enzyme (2013), Comp. Biochem. Physiol. C, 157, 93-102.
Organisms: Antheraea pernyi
Substrates and products: acetyl-CoA + dopamine -> CoA + N-acetyldopamine; acetyl-CoA + norepinephrine -> CoA + N-acetylnorepinephrine; acetyl-CoA + octopamine -> CoA + N-acetyloctopamine; acetyl-CoA + serotonin -> CoA + N-acetylserotonin; acetyl-CoA + tryptamine -> CoA + N-acetyltryptamine; acetyl-CoA + tyramine -> CoA + N-acetyltyramine; no substrate: sulfamethazine
Inhibitors (-): tryptamine (inhibitory above 0.03 mM)
KM: 0.00142 mM for acetyl-CoA (pH 7.4, 37°C); 0.00331 mM for tryptamine (pH 7.4, 37°C)
Source tissue: brain (the enzymatic activity is higher in adult than in pupal brain. No difference is observed between day and night in the pupal brain and adult brain)
Subunits: x * 37000, SDS-PAGE, x * 32000, calculated
Molecular weight: 32000 Da (x * 37000, SDS-PAGE, x * 32000, calculated); 37000 Da (x * 37000, SDS-PAGE, x * 32000, calculated)
pH optimum: 8
Cloning: expression in Sf9 cell

Dempsey, D.R.; Jeffries, K.A.; Anderson, R.L.; Carpenter, A.M.; Rodriquez Opsina, S.; Merkler, D.J. Identification of an arylalkylamine N-acyltransferase from Drosophila melanogaster that catalyzes the formation of long-chain N-acylserotonins (2014), FEBS Lett., 588, 594-599.
Organisms: Drosophila melanogaster
Substrates and products: acetyl-CoA + serotonin -> CoA + N-acetylserotonin; acetyl-CoA + tyramine -> CoA + N-acetyltyramine; arachidonoyl-CoA + octopamine -> CoA + N-arachidonoyloctopamine; butanoyl-CoA + dopamine -> CoA + N-butanoyldopamine; oleoyl-CoA + octopamine -> CoA + N-oleoyloctopamine; palmitoyl-CoA + octopamine -> CoA + N-palmitoyloctopamine; stearoyl-CoA + octopamine -> CoA + N-stearoyloctopamine
KM: 0.0018 mM for butanoyl-CoA (pH 8.0, temperature not specified in the publication); 0.0019 mM for Arachidonoyl-CoA (pH 8.0, temperature not specified in the publication); 0.0036 mM for oleoyl-CoA (pH 8.0, temperature not specified in the publication); 0.006 mM for stearoyl-CoA (pH 8.0, temperature not specified in the publication); 0.0061 mM for acetyl-CoA (pH 8.0, temperature not specified in the publication); 0.0099 mM for palmitoyl-CoA (pH 8.0, temperature not specified in the publication)
kcat: 0.043 s-1 for Arachidonoyl-CoA (pH 8.0, temperature not specified in the publication); 0.059 s-1 for stearoyl-CoA (pH 8.0, temperature not specified in the publication); 0.075 s-1 for oleoyl-CoA (pH 8.0, temperature not specified in the publication); 0.16 s-1 for palmitoyl-CoA (pH 8.0, temperature not specified in the publication); 0.53 s-1 for butanoyl-CoA (pH 8.0, temperature not specified in the publication); 1.3 s-1 for acetyl-CoA (pH 8.0, temperature not specified in the publication)
kcat/KM: 9.8 mM-1 s-1 for stearoyl-CoA (pH 8.0, temperature not specified in the publication); 16 mM-1 s-1 for palmitoyl-CoA (pH 8.0, temperature not specified in the publication); 21 mM-1 s-1 for oleoyl-CoA (pH 8.0, temperature not specified in the publication); 23 mM-1 s-1 for Arachidonoyl-CoA (pH 8.0, temperature not specified in the publication); 220 mM-1 s-1 for acetyl-CoA (pH 8.0, temperature not specified in the publication); 290 mM-1 s-1 for butanoyl-CoA (pH 8.0, temperature not specified in the publication)
Function: physiological function (isoform AANATL2 has a role in the biosynthetic formation of long-chain N-acylserotonins and N-acydopamines)

Enzyme: EC 2.3.1.87: aralkylamine N-acetyltransferase.
Bloemeke 2008, Protein: Caucasian population
Bloemeke 2008, Names used: AANAT
Gupta 2010, Names used: AA-NAT
Mehere 2011, Protein: aaNAT1-4, aaNAT5b, aaNAT7, aaNAT9, and aaNAT11
Mehere 2011, Names used: NAT; PaaNAT
Dai 2010, Protein: AANAT (A0EM56), Aanat (D6MKR1), Aanat (D6MKR2) (AANAT (A0EM56): arylalkylamine N-acetyltransferase wild-type; strains Dazao and C108; Aanat (D6MKR1): arylalkylamine N-acetyltransferase short mutant, i.e. arylalkylamine N-acetyltransferase type 1 protein; Aanat (D6MKR2): arylalkylamine N-acetyltransferase long mutant, i.e. arylalkylamine N-acetyltransferase type 2 protein)
Dai 2010, Names used: Bm-iAANAT
Kang 2010, Names used: serotonin N-acetyltransferase; SNA
Migliori 2012, Protein: anat-1 (G5EDH7) (collected from NGM plates seeded with Escherichia coli NA22) [Caenorhabditis elegans, Caenorhabditis elegans TJ1060]
Migliori 2012, Names used: AA-NAT [Caenorhabditis elegans]
Cazamea-Catalan 2012, Names used: AANAT2 [Oncorhynchus mykiss, Esox lucius, Danio rerio, Thunnus thynnus, Salvelinus alpinus, Arctogadus glacialis, Oxydoras sifontesi]; arylalkylamine N-acetyltransferase-2 [Oncorhynchus mykiss, Esox lucius, Danio rerio, Thunnus thynnus, Salvelinus alpinus, Arctogadus glacialis, Oxydoras sifontesi]
Han 2012, Protein: 5577028 (Q16KL9)
Han 2012, Names used: AANAT; AANAT2; arylalkylamine N-acetyltransferase 2; serotonin N-acetyltransferase; SNAT
Long 2015, Protein: A0A0F6PL61
Dempsey 2014a, Names used: AANATL7; arylalkylamine N-acetyltransferase like 7
Prashant 2013, Protein: AANAT (Q16613)
Tsugehara 2013, Protein: A2SZ52
Dempsey 2014b, Protein: AANATL2 (Q9VMG0)
Dempsey 2014b, Names used: AATNATL2